OptFlux repository model iAbaylyiV4: L-threonine biosynthesis
Organism: Acinetobacter baylyi ADP1
2 reactions and 4 genes.
The model file names no subsystems; reactions are grouped by the subsystem or pathway that their identifiers have in BiGG, VMH, KEGG or MetaCyc, so a group may be only a fragment of its pathway.

- homoserine + atp <-> o-phospho-l-homoserine + adp in the cytosol. homoserine kinase, encoded by thrH or ACIAD_RS06735 or ACIAD_RS15410.
- o-phospho-l-homoserine + h2o -> phosphate + l-threonine in the cytosol. threonine synthase, encoded by thrC.